A model for the signaling pathways controlling  light-dependent potentiation and gamete expulsion in fucoid algae
A Model for Signal Transduction during Gamete Release in the  Fucoid Alga Pelvetia compressa. Gareth Anthony Pearson, et al. Plant Physiol. 1998 Sep;118(1):305-313. PMC34869, Figure 5

A model for the signaling pathways controlling light-dependent potentiation and gamete expulsion in fucoid algae. The top part of the figure shows a diagrammatic section through a receptacle illustrating the general organization of tissues and extracellular matrix (ECM) in receptacles of P. compressa. The black blocks on the left of the model indicate those parts of the pathway involved in potentiation and gamete expulsion, respectively. The brackets on the right indicate the probable sites within the receptacle for the events indicated. Stimulation of pathway components is shown by open arrows, and inhibitors by blocked lines. The photosynthesis-dependent pathway activates under low inorganic carbon (IC) conditions. Potentiation is prevented by increasing [IC] and also by blocking PSII electron transport with DCMU (). Potentiation under red light (RL) or white light (WL) is blocked in blue light (BL), independently of photosynthetic rate. Protein Tyr kinase (PTK) activity is required during potentiation. Unconfirmed components of the pathway are shown by a “?,” and possible pathways are shown by broken arrows. Potentiation ultimately results in movements of K+ and anions, and the extracellular matrix provides the osmomechanical forces necessary to cause gamete release from conceptacles. PS, Photosynthesis.
